hsa-miR-3144-3p
Homo sapiens, miRTarBase

Content: experimentally tested microRNA to target interactions; genes are those of the organism named

Weak evidence from CLASH, PMID 23622248 (1):
ATM

Weak evidence from HITS-CLIP, PMID 19536157 (1):
FSBP

Weak evidence from HITS-CLIP, PMID 23313552 (1):
- CTNNB1 (catenin beta 1)

Weak evidence from HITS-CLIP, PMID 23824327 (7):
- CD55 (CD55 molecule (Cromer blood group))
- ONECUT3 (one cut homeobox 3)
- GEN1 (GEN1 structure-specific endonuclease)
- COX17 (cytochrome c oxidase copper chaperone COX17)
- ZNF713 (zinc finger protein 713)
- QNG1 (Q-nucleotide N-glycosylase 1)
- PAN2 (poly(A) specific ribonuclease subunit PAN2)

Weak evidence from PAR-CLIP, HITS-CLIP, PMID 21572407 (1):
- RAD23B (RAD23 nucleotide excision repair protein B)

Weak evidence from PAR-CLIP, PMID 20371350 (4):
SPRTN ZNF557 ZRANB1 MRPL35

Weak evidence from PAR-CLIP, PMID 21572407 (7):
CDC50A, GDAP2, RBM7, SAMD12, SNX4, TSPAN13, UTP14C

Weak evidence from PAR-CLIP, PMID 22012620 (5):
- KIAA1210 (KIAA1210)
- LIMA1 (LIM domain and actin binding 1)
- MYBPC1 (myosin binding protein C1)
- PPIL3 (peptidylprolyl isomerase like 3)
- PTPN4 (protein tyrosine phosphatase non-receptor type 4)

Weak evidence from PAR-CLIP, PMID 23446348 (6):
- TYW5 (tRNA-yW synthesizing protein 5)
- UCHL3 (ubiquitin C-terminal hydrolase L3)
- E2F7 (E2F transcription factor 7)
- ADAMTS4 (ADAM metallopeptidase with thrombospondin type 1 motif 4)
- TOGARAM2 (TOG array regulator of axonemal microtubules 2)
- SOD2 (superoxide dismutase 2)

Weak evidence from PAR-CLIP, PMID 23592263 (6):
PTEN, OXR1, ARAP2, E2F2, BAZ2A, MIDEAS

Weak evidence from PAR-CLIP, PMID 27292025 (1):
ARL6
